nuclear factor of activated T-cells, cytoplasmic 2
KEGG ortholog K17332
Symbol: NFATC2, NFAT1, NFATP

Pathways
- Calcium signaling pathway (map04020)
- cGMP-PKG signaling pathway (map04022)
- Efferocytosis (map04148)
- Cellular senescence (map04218)
- Wnt signaling pathway (map04310)
- Axon guidance (map04360)
- VEGF signaling pathway (map04370)
- Osteoclast differentiation (map04380)
- C-type lectin receptor signaling pathway (map04625)
- Natural killer cell mediated cytotoxicity (map04650)
- Th1 and Th2 cell differentiation (map04658)
- Th17 cell differentiation (map04659)
- T cell receptor signaling pathway (map04660)
- B cell receptor signaling pathway (map04662)
- Oxytocin signaling pathway (map04921)
- Yersinia infection (map05135)
- Hepatitis B (map05161)
- Human cytomegalovirus infection (map05163)
- Human T-cell leukemia virus 1 infection (map05166)
- Kaposi sarcoma-associated herpesvirus infection (map05167)
- Human immunodeficiency virus 1 infection (map05170)
- PD-L1 expression and PD-1 checkpoint pathway in cancer (map05235)
- Lipid and atherosclerosis (map05417)

Diseases
- Joint contracture, osteochondromas, and B-cell lymphoma (H02664)

Functional classification
- KEGG Orthology (KO) > Brite Hierarchies > Protein families: genetic information processing > Transcription factors
- Transcription factors > Eukaryotic type > beta-Scaffold factors with minor groove contacts > RHR (Rel homology region) NF-AT

Genes in model organisms
- Homo sapiens (human): NFATC2
- Mus musculus (house mouse): Nfatc2
- Rattus norvegicus (rat): Nfatc2
- Danio rerio (zebrafish): nfatc2a, nfatc2b

References
- Luo C et al. Recombinant NFAT1 (NFATp) is regulated by calcineurin in T cells and mediates transcription of several cytokine genes. Mol Cell Biol 16:3955-66 (1996) PMID:8668213
